EC 6.3.2.B19: [LysW]-C-terminal-L-glutamate ligase (BRENDA)
Reaction: ATP + [LysW]-C-terminal-L-glutamate + L-glutamate = ADP + phosphate + [LysW]-C-terminal-gamma-(L-glutamyl)-L-glutamate
Class: Ligases > Forming carbon-nitrogen bonds > Acid—amino-acid ligases (peptide synthases)
Synonyms: ArgX, Saci_1621, StArgX, STK_15050

Ouchi, T.; Tomita, T.; Horie, A.; Yoshida, A.; Takahashi, K.; Nishida, H.; Lassak, K.; Taka, H.; Mineki, R.; Fujimura, T.; Kosono, S.; Nishiyama, C.; Masui, R.; Kuramitsu, S.; Albers, S.V.; Kuzuyama, T.; Nishiyama, M. Lysine and arginine biosyntheses mediated by a common carrier protein in Sulfolobus (2013), Nat. Chem. Biol., 9, 277-283.
Organisms: Sulfolobus acidocaldarius, Sulfolobus acidocaldarius DSM 639, Sulfurisphaera tokodaii, Sulfurisphaera tokodaii 7
Protein: argX (Q4J8E7) [Sulfolobus acidocaldarius, Sulfolobus acidocaldarius DSM 639]; argX (Q970U6) [Sulfurisphaera tokodaii, Sulfurisphaera tokodaii 7]
Natural substrates and products: ATP + [LysW]-C-terminal-L-glutamate + L-glutamate -> ADP + phosphate + [LysW]-C-terminal-gamma-(L-glutamyl)-L-glutamate [Sulfurisphaera tokodaii, Sulfurisphaera tokodaii 7]; ATP + [LysW]-C-terminal-L-glutamate + L-glutamate -> ADP + phosphate + [LysW]-C-terminal-gamma-(L-glutamyl)-L-glutamate (arginine biosynthesis. Protection of the amino group of L-glutamate by conjugation to the carrier protein LysW) [Sulfolobus acidocaldarius, Sulfolobus acidocaldarius DSM 639]
Substrates and products: ATP + [LysW]-C-terminal-L-glutamate + L-glutamate -> ADP + phosphate + [LysW]-C-terminal-gamma-(L-glutamyl)-L-glutamate [Sulfolobus acidocaldarius, Sulfolobus acidocaldarius DSM 639]
Function: malfunction (no growth of deletion mutant without L-arginine. Growth of the deletion mutant with L-arginine supplementation is possible) [Sulfolobus acidocaldarius]; physiological function (arginine biosynthesis. Protection of the amino group of L-glutamate by conjugation to the carrier protein LysW) [Sulfolobus acidocaldarius]
Subunits: x * 31715, calculated from sequence [Sulfolobus acidocaldarius]; tetramer (4 * 31534, calculated from sequence) [Sulfurisphaera tokodaii]
Molecular weight: 31534 Da (4 * 31534, calculated from sequence) [Sulfurisphaera tokodaii]; 31715 Da (x * 31715, calculated from sequence) [Sulfolobus acidocaldarius]; 126200 Da (mass spectrometry) [Sulfurisphaera tokodaii]; 146000 Da (analytical ultracentrifugation) [Sulfurisphaera tokodaii]
Crystal structure: X-ray diffraction with resolution of 1.8 A of the enzyme complexed with LysW, L-glutamate, ADP, Mg2+, Zn2+ and sulfate. X-ray diffraction with resolution of 1.87 A of the enzyme complexed with ADP [Sulfurisphaera tokodaii]
Cloning: expression in Escherichia coli [Sulfolobus acidocaldarius, Sulfurisphaera tokodaii]
Purification: recombinant enzyme [Sulfolobus acidocaldarius]
Names used: ArgX [Sulfolobus acidocaldarius]; Saci_1621 (locus name) [Sulfolobus acidocaldarius]; StArgX [Sulfurisphaera tokodaii]; STK_15050 [Sulfurisphaera tokodaii]